xylan degradation locus of Flavobacterium johnsoniae (PUL0289)

Experimentally studied polysaccharide utilization locus (dbCAN-PUL).
Substrate: xylan
Direction: degradation
Organism: Flavobacterium johnsoniae
Genome: CP000685.1, 4598617-4627427
Loci: Fjoh_3871-Fjoh_3882
Evidence: enzyme activity assay
PMID: 29588659
CAZyme families: CE6|CE1,GH115,GH146,GH3,GH43_10|CBM91,GH43_12|CBM91,GH97
Paper: A novel acetyl xylan esterase enabling complete deacetylation of substituted xylans. 29588659, Biotechnol Biofuels. 2018 Mar 22;11:74. doi: 10.1186/s13068-018-1074-3. eCollection 2018.

BACKGROUND: Acetylated 4-O-(methyl)glucuronoxylan (GX) is the main hemicellulose in deciduous hardwood, and comprises a beta-(1-->4)-linked xylopyranosyl (Xylp) backbone substituted by both acetyl groups and alpha-(1-->2)-linked 4-O-methylglucopyranosyluronic acid (MeGlcpA). Whereas enzymes that target singly acetylated Xylp or doubly 2,3-O-acetyl-Xylp have been well characterized, those targeting (2-O-MeGlcpA)3-O-acetyl-Xylp structures in glucuronoxylan have remained elusive. RESULTS: An unclassified carbohydrate esterase (FjoAcXE) was identified as a protein of unknown function from a polysaccharide utilization locus (PUL) otherwise comprising carbohydrate-active enzyme families known to target xylan. FjoAcXE was shown to efficiently release acetyl groups from internal (2-O-MeGlcpA)3-O-acetyl-Xylp structures, an activity that has been sought after but lacking in known carbohydrate esterases. FjoAcXE action boosted the activity of alpha-glucuronidases from families GH67 and GH115 by five and nine times, respectively. Moreover, FjoAcXE activity was not only restricted to GX, but also deacetylated (3-O-Araf)2-O-acetyl-Xylp of feruloylated xylooligomers, confirming the broad substrate range of this new carbohydrate esterase. CONCLUSION: This study reports the discovery and characterization of the novel carbohydrate esterase, FjoAcXE. In addition to cleaving singly acetylated Xylp, and doubly 2,3-O-acetyl-Xylp, FjoAcXE efficiently cleaves internal 3-O-acetyl-Xylp linkages in (2-O-MeGlcpA)3-O-acetyl-Xylp residues along with densely substituted and branched xylooligomers; activities that until now were missing from the arsenal of enzymes required for xylan conversion.

Genes in order:

Fjoh_3871, 1-3009 (-): transporter, TC 1.B.14.6.1
Fjoh_3872, 3561-7682 (-): transcription factor, HTH_AraC,HTH_AraC,DBD-SUPERFAMILY + 0036286,DBD-SUPERFAMILY + 0035607
Fjoh_3873, 7777-9720 (-): CAZyme, GH97
Fjoh_3874, 9781-12375 (-): CAZyme, GH3
Fjoh_3875, 12418-13974 (-): CAZyme, GH43_10 + CBM91
Fjoh_3876, 14007-16304 (-): CAZyme, GH146
Fjoh_3877, 16323-18848 (-): CAZyme, GH115
Fjoh_3878, 18871-20553 (-): CAZyme, CE6 + CE1
Fjoh_3879, 20605-21849 (-): lipolytic enzyme, G-D-S-L family
Fjoh_3880, 21905-23620 (-): CAZyme, GH43_12 + CBM91
Fjoh_3881, 23766-25706 (-): RagB/SusD domain protein
Fjoh_3882, 25719-28811 (-): transporter, TC 1.B.14.6.1